Pathway figure: Biosynthetic pathways of natural betalains
Paper: Natural pigments derived from plants and microorganisms: classification, biosynthesis, and applications. Qian Tang, et al. Plant Biotechnol J. 2025 Feb;23(2). PMC11772333, F9

Caption: Biosynthetic pathways of natural betalains. The rendered light spots show the colours of different substances. The biosynthetic pathway of betacyanins is depicted in green, while the pathway for betaxanthins is shown in orange. The core intermediates are highlighted with black boxes. L‐DOPA, 3,4‐Dihydroxy‐L‐phenylalanine; DODA, DOPA dioxygenase. CYP76AD1 is a specific hydroxylase from Beta vulgaris (Zaidi et al., 2014)
